Dysregulation of hypothalamic-pituitary-adrenal (HPA) Axis Feedback by Neurosteroids in Chronic Stress
The role of neuroactive steroids in psychiatric and neurological disorders: Neurobiology and therapeutic perspectives. Graziano Pinna, et al. Neurosci Biobehav Rev. 2025 Dec;179(NA). PMC12959350, F2

This schematic illustrates the HPA axis response to acute stress and its modulation by the neurosteroid allopregnanolone. In response to a stressor, the hypothalamus releases corticotropin-releasing hormone (CRH), which stimulates the anterior pituitary to secrete adrenocorticotropic hormone (ACTH). ACTH then acts on the adrenal glands to promote cortisol synthesis. Cortisol facilitates key metabolic responses (e.g., gluconeogenesis, fat/protein mobilization) and modulates immune and insulin sensitivity pathways. Simultaneously, acute stress also stimulates the production of neurosteroids such as allopregnanolone, which normally exert negative feedback on CRH and ACTH release to temper the HPA axis response. Chronic stress, however, disrupts this regulatory loop, leading to reduced neurosteroid levels and impaired inhibitory control over the HPA axis. This dysregulation contributes to the pathophysiology of stress-related disorders including major depressive disorder (MDD), post-traumatic stress disorder (PTSD), and postpartum depression (PPD), where deficient allopregnanolone feedback fails to counteract the effects of sustained cortisol exposure. Created with BioRender.com

Candidate Homo sapiens genes, from OCR of the figure and alias matching: CRH, POMC, HPD, CCN6, AGO2, VSX1, CD36, FAT1
